Protoporphyrin-IX biosynthesis in Cereibacter sphaeroides (strain KD131 / KCTC 12085) (Rhodobacter sphaeroides)

Class: Porphyrin-containing compound metabolism

Sub-pathway: coproporphyrinogen-III from 5-aminolevulinate
Step 4 of 4: Uroporphyrinogen decarboxylase, gene hemE (RSKD131_2038), UniProt B9KLM3, EC 4.1.1.37
  uroporphyrinogen III + 4 H(+) = coproporphyrinogen III + 4 CO2 [RHEA:19865]
  Location: Cytoplasm
  Evidence for the pathway: by sequence model
